Organism: Roseovarius sp. 217
Source: RegPrecise 3
Regulator type: RNA regulatory element
Size: 12 genes in 3 operons
Method: comparative genomics reconstruction; positions are relative to the first gene's start codon

Regulated operons:
- thiC. Element: AAGAGGGACGCAGGG... at -236 (score 56.6). Genes: thiC (ROS217_02430): Thiamin biosynthesis protein ThiC.
- thiD-thiO-thiS-thiG-thiE-thiF-thiY-tenA. Element: GCAACATCCGTTGGG... at -148 (score 80.7). Genes: thiD (ROS217_09305): Phosphomethylpyrimidine kinase (EC 2.7.4.7); thiO (ROS217_09300): Glycine oxidase ThiO (EC 1.4.3.19); thiS (ROS217_09295): Sulfur carrier protein ThiS; thiG (ROS217_09290): Thiazole biosynthesis protein ThiG; thiE (ROS217_09285): Thiamin-phosphate pyrophosphorylase (EC 2.5.1.3); thiF (ROS217_09280): Thiamine biosynthesis protein ThiF; thiY (ROS217_09275): Hydroxymethylpyrimidine ABC transporter, substrate-binding component; tenA (ROS217_09270): Thiaminase II (EC 3.5.99.2).
- thiZ-tenA-thiX. Element: GATATCCGTTGGGGT... at -150 (score 61.9). Genes: thiZ (ROS217_22402): Hydroxymethylpyrimidine ABC transporter, ATPase component; tenA (ROS217_22407): Thiaminase II (EC 3.5.99.2); thiX (ROS217_22412): Hydroxymethylpyrimidine ABC transporter, transmembrane component.

Regulon: TPP regulon
Biological process: Thiamine biosynthesis
Effector: Thiamine pyrophosphate
Regulator family: RF00059
Regulog: TPP - Rhodobacterales
